PLEKHF1
Organism: Homo sapiens
Identifier: Q96S99
Protein name: Pleckstrin homology domain-containing family F member 1

Regulation collected from pathway and interaction resources:
AR (Androgen receptor) regulates transcription of PLEKHF1 [HTRIdb; PMID 20610535]
FOXP3 (Forkhead box protein P3) regulates transcription of PLEKHF1 [HTRIdb; PMID 20554955]
Binding partners, no direction known: KIFBP [HPRD, SPIKE; PMID 16189514, 16713569]; TNNT1 [HPRD, SPIKE; PMID 16189514]

Intercellular roles and location: intracellular